HCN (cpd00150) in ModelSEED biochemistry

formula CHN, charge 0, mass 27.0; SMILES C#N; InChIKey LELOWRISYMNNSU-UHFFFAOYSA-N

Synonyms: Blausaeure; CN-; Cyanide; Cyanide ion; Cyano; Cyanwasserstoff; Hydrogen cyanide; Prussiate

KEGG C00177, C01326; MetaCyc CPD-13584, CPD-24511, HCN; ChEBI 18407; BiGG cyan

Formed in:
- Acetone cyanhydrin <=> HCN + Acetone (rxn01131, EC 4.1.2.46)
- Mandelonitrile <=> HCN + Benzaldehyde (rxn01296, EC 4.1.2.10)
- (S)-4-Hydroxymandelonitrile <=> HCN + p-Hydroxybenzaldehyde (rxn01935, EC 4.1.2.11)
- O2 + L-Ascorbate + H+ + 1-Aminocyclopropane-1-carboxylate => 2 H2O + CO2 + HCN + Dehydroascorbate + Ethylene (rxn04992, EC 1.14.17.4)
- H+ + Cyanohydrin <=> HCN + RCHO (rxn05998, EC 4.1.2.10, 4.1.2.11)
- Cyanohydrin <=> HCN + Ketone (rxn06250, EC 4.1.2.10, 4.1.2.11)
- Glycine + 2 A <=> CO2 + HCN + 2 AH2 (rxn06951, EC 1.4.99.5)
- 2 NADPH + O2 + 3 H+ + Bromoxynil => H2O + 2 NADP + HCN + 2,6-Dibromohydroquinone (rxn07593, EC 1.14.13.50, 2.7.1.59)
- HCN [inside] <=> HCN [outside] (rxn08276)
- Glycine => CO2 + 4 H+ + HCN (rxn11546)
- GSH + R-CN <=> HCN + R-S-Glutathione (rxn12154, EC 1.14.13.50, 2.5.1.18)
- Cyanohydrin <=> HCN + R-CO-R' (rxn13959)
- H+ + (S)-Hydroxynitrile <=> HCN + RCHO (rxn16200, EC 4.1.2.47)
- Glycine + 2 Acceptor <=> CO2 + HCN + 2 Donor-H2 (rxn17241, EC 1.4.99.5)
- NADPH + 2-amino-3-{[cyano(1H-indol-3-yl)methyl]sulfanyl}propanoic acid => NADP + 4 H+ + HCN + 2-(indole-3-yl)-4,5-dihydro-1,3-thiazole-4-carboxylic acid (rxn22036)
- Aliphatic-S-hydroxynitriles <=> HCN + Aliphatic-aldehydes-or-ketones (rxn22085, EC 4.1.2.47)
- Aromatic-S-hydroxynitriles <=> HCN + Aryl-Aldehyde (rxn22086, EC 4.1.2.47)
- 2-Hydroxy-2-methylbutyronitriles <=> HCN + MEK (rxn28490, EC 4.1.2.37)
- O2 + L-Ascorbate + 1-Aminocyclopropane-1-carboxylate <=> CO2 + HCN + Dehydroascorbate + Ethylene (rxn30664)
- NADPH + O2 + 4 H+ + Bromoxynil => H2O + NADP + HCN + 2,6-Dibromohydroquinone (rxn31530)
- Cyanohydrin <=> HCN + C00709 (rxn31668, EC 4.1.2.10, 4.1.2.11)
- H2O + Taxiphyllin <=> HCN + beta-D-Glucose + p-Hydroxybenzaldehyde (rxn37735, EC 3.2.1.21)
- O2 + Reduced flavin + 2-amino-3-{[cyano(1H-indol-3-yl)methyl]sulfanyl}propanoic acid <=> 2 H2O + 2 H+ + HCN + Flavin + 2-(indole-3-yl)-4,5-dihydro-1,3-thiazole-4-carboxylic acid (rxn41616)
- 2 O2 + 2 Reduced flavin + 2-amino-3-{[cyano(1H-indol-3-yl)methyl]sulfanyl}propanoic acid <=> 4 H2O + CO2 + 2 H+ + HCN + 2 Flavin + 3-thiazol-2'-yl-indole (rxn44738, EC 1.14.19.52)
- H2O + Taxiphyllin <=> D-Glucose + HCN + p-Hydroxybenzaldehyde (rxn48470)
- O2 + 2-amino-3-{[cyano(1H-indol-3-yl)methyl]sulfanyl}propanoic acid + reduced [NADPH--hemoprotein reductase] <=> 2 H2O + 2 H+ + HCN + (R)-dihydrocamalexate + oxidized [NADPH--hemoprotein reductase] (rxn48619)
- Glycine + 2 Sulfur-Acceptors <=> CO2 + 4 H+ + HCN + 2 Donor-H2 (rxn49013)
- O2 + L-Ascorbate + H+ + 1-Aminocyclopropane-1-carboxylate => 2 H2O + CO2 + HCN + Ethylene + L-dehydroascorbate (rxn49558)
- 2 O2 + 2-amino-3-{[cyano(1H-indol-3-yl)methyl]sulfanyl}propanoic acid + 2 reduced [NADPH--hemoprotein reductase] <=> 4 H2O + CO2 + 2 H+ + HCN + 3-thiazol-2'-yl-indole + 2 oxidized [NADPH--hemoprotein reductase] (rxn53358)
- Aliphatic-S-hydroxynitriles <=> HCN + RCHO (rxn53745)
- Aliphatic-S-hydroxynitriles <=> HCN + an_aldehyde (rxn54127)
- a disubstituted aliphatic (S)-hydroxynitrile <=> HCN + a ketone (rxn54128)
Consumed in:
- HCN => CO2 + NH3 (rxn00115)
- HCN => Glycine (rxn00277)
- H2O + HCN => Formamide (rxn01023, EC 2.7.1.59, 4.2.1.66)
- NH3 + Acetaldehyde + HCN => H2O + H+ + alpha-Aminopropiononitrile (rxn01024, EC 2.7.1.59, 4.2.1.66)
- NH3 + HCN + 4-Oxobutanoate => H2O + H+ + 4-Amino-4-cyanobutanoic acid (rxn01206)
- HCN + H2S2O3 => H+ + Sulfite + Thiocyanate (rxn01416, EC 2.8.1.1)
- HCN + Cysteine => H+ + H2S + L-3-Cyanoalanine (rxn02041, EC 4.4.1.9)
- NADP + HCN + Cbl => NADPH + Dicopac (rxn02151, EC 1.16.1.6)
- NADP + HCN + Cbl <=> NADPH + Vitamin B12 (rxn02152)
- HCN + Mercaptopyruvate <=> Pyruvate + H+ + Thiocyanate (rxn02230, EC 2.8.1.2)
- L-Cysteine + HCN => H+ + H2S + L-3-Cyanoalanine (rxn02516, EC 4.4.1.9)
- 2 HCN + Homocystine <=> H+ + Homocysteine + Thiocyanate + 2-Amino-4-cyanobutanoic acid (rxn02648, EC 4.2.1.-)
- HCN + Thioglycol <=> H+ + Ethanol + Thiocyanate (rxn03524, EC 2.8.1.2)
- HCN + D-Cysteine => H+ + H2S + L-3-Cyanoalanine (rxn15370, EC 4.4.1.9)
- HCN + MEK => (2R)-2-Hydroxy-2-methylbutanenitrile (rxn16199, EC 4.1.2.46)
- HCN + Sulfurated-Sulfur-Acceptors <=> 2 H+ + Thiocyanate + Unsulfurated-Sulfur-Acceptors (rxn26377, EC 2.8.1.-)
- HCN + Cysteine => ADP + H2S + L-3-Cyanoalanine (rxn31670, EC 4.4.1.9)
- 2 H2O + HCN => NH3 + Formate (rxn39260, EC 3.5.5.-)
- NADP + 2 HCN + 2 CPD-20917 <=> NADPH + 2 H+ + 2 Dicopac + 2 RH (rxn44045, EC 1.16.1.6)
- 2 H2O + CO2 + HCN + Ethylene => O2 + L-Ascorbate + H+ + 1-Aminocyclopropane-1-carboxylate (rxn47518, EC 1.14.17.4)
- NADP + 2 HCN + 2 cob(II)alamin-[cyanocobalamin reductase] <=> NADPH + H+ + 2 Dicopac + 2 apo-[cyanocobalamin reductase] (rxn49034)
- HCN + H2S2O3 => H+ + Sulfite + isothiocyanate (rxn49102)